A lipid-related gene of Arabidopsis thaliana (LIPID MAPS Proteome Database).

EC Number: 2.7.8.11
Summary: phosphatidylinositol synthase 1
Biophysicochemical Properties: Kinetic parameters: KM=400 uM for myo-inositol {ECO:0000269 PubMed:14563413}; KM=10 uM for CDP-diacylglycerol {ECO:0000269 PubMed:14563413};
Catalytic Activity: CDP-diacylglycerol + myo-inositol = CMP + phosphatidyl-1D-myo-inositol. {ECO:0000269 PubMed:10411624}.
Cofactor: Name=Mg(2+); Xref=ChEBI:CHEBI:18420; Evidence={ECO:0000269 PubMed:10411624, ECO:0000269 PubMed:10809447}; Name=Mn(2+); Xref=ChEBI:CHEBI:29035; Evidence={ECO:0000269 PubMed:10411624, ECO:0000269 PubMed:10809447};
Function: Catalyzes the biosynthesis of phosphatidylinositol (PtdIns) as well as PtdIns:inositol exchange reaction. May thus act to reduce an excessive cellular PtdIns content. The exchange activity is due to the reverse reaction of PtdIns synthase and is dependent on CMP, which is tightly bound to the enzyme. {ECO:0000269 PubMed:10411624, ECO:0000269 PubMed:10809447, ECO:0000269 PubMed:11985617, ECO:0000269 PubMed:14563413}.
Similarity: Belongs to the CDP-alcohol phosphatidyltransferase class-I family. {ECO:0000305}.
Subcellular Location: Membrane; Multi-pass membrane protein.
Tissue Specificity: Expressed in stems, flowers, shoots and roots. Present in epidermal tissues. {ECO:0000269 PubMed:10809447}.
KEGG pathways: Glycerophospholipid metabolism; Inositol phosphate metabolism; Metabolic pathways
Reactome pathways: Synthesis of PI
GO function: CDP-diacylglycerol-inositol 3-phosphatidyltransferase activity (IDA); metal ion binding (IEA)
GO process: phospholipid biosynthetic process (IDA)
GO component: endoplasmic reticulum (IDA); Golgi apparatus (IDA); integral component of membrane (IEA); membrane (IDA)
Domains: CDP-alcohol phosphatidyltransferase; CDP-diacylglycerol-inositol 3-phosphatidyltransferase, eukaryote

Name of this entry: PIS1, CDP-diacylglycerol--inositol 3-phosphatidyltransferase (Arabidopsis thaliana).